Subunit: FHOD1
Organism: Homo sapiens

Complexes listed under this subunit:
1. FHOD1 x2 [PDB; PDB:3dad]
2. SYNE1 x2, FHOD1 x2 [PDB; PDB:6xf2]